The Methymycin/Pikromycin Biosynthetic Pathway: A Model for Metabolic Diversity in Natural Product Biosynthesis
The Methymycin/Pikromycin Biosynthetic Pathway: A Model for Metabolic Diversity in Natural Product Biosynthesis. Jeffrey D. Kittendorf, et al. Bioorg Med Chem. ;17(6):2137-2146. PMC2843759, F7

Production of both 10-deoxymethynolide 2 and narbonolide 3 by the pikromycin PKS system requires that PikAIII and PikAIV engage in their docking domain mediated protein-protein interaction. Subsequent to this interaction, the hexaketide intermediate can follow one of two paths. As shown in path A, the hexaketide intermediate that extends from the ACP domain of PikAIII can be offloaded and cyclized to 10-deoxymethynolide 2 by the terminal TE domain of PikAIV. Alternatively, the hexaketide intermediate can follow path B, in which it is transferred from the ACP domain of PikAIII to the KS domain of PikAIV. The hexaketide intermediate then undergoes an additional round of elongation and β-keto processing prior to being offloaded and cyclized by the TE domain to give narbonolide 3.
